Med7N/31 are transcription coactivators
Organism: Saccharomyces cerevisiae S288C
Type: Gene Ontology causal activity model

Activities:
1. transcription coactivator activity, enabled by MED7 [direct assay: PMID 19057509]
2. transcription coactivator activity, enabled by SOH1 [direct assay: PMID 19057509]

Gene products: MED7, SOH1